LUC7L3 (Homo sapiens): relations recorded in Comparative Toxicogenomics Database
Gene-to-gene relations here were derived automatically, often by joining two papers through a shared chemical. They need not mean that one gene acts on the other.

LUC7L3 has its expression controlled by FGF2 [PMID 37664457].
LUC7L3 has its state changed by OGA.
LUC7L3 is affected by Bisphenol B [PMID 34186270]; FR900359 [PMID 37730182]; Selenium [PMID 19244175]; Vitamin E [PMID 19244175]; acrolein [PMID 32699268]; all-trans-retinoic acid [PMID 33167477]; alpha-pinene [PMID 32699268]; arachidonic acid [PMID 16704987]; benzo[a]pyrene [PMID 27901495]; bisphenol A [PMID 33221593, 33243503, 36232920]; bisphenol F [PMID 34186270]; cadmium atom [PMID 35301059]; caffeine [PMID 35688186]; cobalt dichloride [PMID 19376846]; copper(II) sulfate [PMID 19549813]; coumarin [PMID 35688186]; crocidolite asbestos [PMID 29523930]; cyclosporin A [PMID 25562108]; dicrotophos [PMID 28302478]; diuron [PMID 35967413]; doxorubicin [PMID 29803840]; enzyme inhibitor [PMID 23301498]; leflunomide [PMID 28988120]; methyl methanesulfonate [PMID 23649840, 26011545]; methylmercury chloride [PMID 28001369].
LUC7L3 is affected by mono(2-ethyl-5-oxohexyl) phthalate [PMID 34478338]; mono(5-carboxy-2-ethylpentyl) phthalate [PMID 34478338]; ozone [PMID 32699268]; perfluorooctane-1-sulfonic acid [PMID 27153767, 37528559]; polychlorobiphenyl [PMID 21334430]; resorcinol [PMID 22623647]; testosterone enanthate [PMID 17440010]; triacsin C [PMID 16704987]; tris(2-butoxyethyl) phosphate [PMID 29024780]; urethane [PMID 28818685]; valproic acid [PMID 23179753, 28001369]; volatile organic compound [PMID 32699268].